Levomethadone (INN)
KEGG drug D08121

Properties
- Formula: C21H27NO
- Exact mass: 309.2093
- Mol weight: 309.4452

Efficacy
- Analgesic, Opioid receptor agonist, NMDA receptor antagonist

Targets
- OPRM1
- GRIN (NMDAR)

Pathways of the targets
- Neuroactive ligand-receptor interaction (hsa04080)
- Glutamatergic synapse (hsa04724)
- Dopaminergic synapse (hsa04728)

Interactions
- Drug interaction

Class
- Neuropsychiatric agent
- DG01498  NMDA receptor antagonist
- DG01564  Opioid receptor agonist
- DG01563  mu-Opioid receptor agonist
- Analgesic
- DG01984  Opioid analgesics

Classification
- Anatomical Therapeutic Chemical (ATC) classification > N NERVOUS SYSTEM > N07 OTHER NERVOUS SYSTEM DRUGS > N07B DRUGS USED IN ADDICTIVE DISORDERS > N07BC Drugs used in opioid dependence > N07BC05 Levomethadone
- Drug groups > Neuropsychiatric agent > DG01498  NMDA receptor antagonist > DG01002  Levomethadone
- Drug groups > Neuropsychiatric agent > DG01564  Opioid receptor agonist > DG01563  mu-Opioid receptor agonist > DG01002  Levomethadone
- Drug groups > Analgesic > DG01984  Opioid analgesics > DG01002  Levomethadone
- Target-based classification of drugs > G Protein-coupled receptors > Rhodopsin family > Opioid > OPRM1
- Target-based classification of drugs > Ion channels > Ligand-gated ion channels > Glutamate (ionotropic), NMDA > GRIN (NMDAR)

Comment
- Synthetic opioid
- See Methadone
- ATC code: N07BC05
- Chemical structure group: DG01002

Cross-references
- CAS: 125-58-6
- PubChem: 96024811
- ChEBI: 136003
- LigandBox: D08121
- NIKKAJI: J56.319F
